Regulon: HomR regulon
Species: Streptococcus pneumoniae TIGR4
Database: RegPrecise 3
Biological process: Methionine metabolism; Cysteine metabolism
Effector: O-acetyl-L-serine
Regulator family: LysR
Regulog: HomR - Streptococcaceae
Regulator type: Transcription factor
Regulation mode: activator
Size: 2 genes in 1 operons
Method: comparative genomics reconstruction; positions are relative to the first gene's start codon

Regulated operons:
- metE-metF. Sites: GTTATAGTCTTTTCTAATAAC at -251 (score 5); CTTATAAGAATTACTAATAAC at -218 (score 5). Genes: metE (SP_0585): 5-methyltetrahydropteroyltriglutamate--homocysteine methyltransferase (EC 2.1.1.14); metF (SP_0586): 5,10-methylenetetrahydrofolate reductase (EC 1.5.1.20).
